Reaction catalysed:
- L-cystine(out) + ATP + H2O = L-cystine(in) + ADP + phosphate + H(+)
- D-cystine(out) + ATP + H2O = D-cystine(in) + ADP + phosphate + H(+)
Rhea reactions: L-cystine(out) + ATP + H2O = L-cystine(in) + ADP + phosphate + H(+) (RHEA:62576); D-cystine(out) + ATP + H2O = D-cystine(in) + ADP + phosphate + H(+) (RHEA:62580)

Swiss-Prot proteins (1 in 1 organisms):
- Escherichia coli (strain K12): tcyN (P37774)

This is EC 7.4.2.12, ABC-type cystine transporter.
Other names: cystine ABC transporter; cystine transporting ATPase
Class: Translocases (EC 7.-.-.-) > Catalysing the translocation amino acids and peptides (EC 7.4.-.-) > Linked to the hydrolysis of a nucleoside triphosphate (EC 7.4.2.-)
Comments:
- ABC-type (ATP-binding cassette-type) transporter, characterized by the presence of two similar ATP-binding domains/proteins and two integral membrane domains/proteins.
- A bacterial enzyme that interacts with an extracytoplasmic substrate binding protein and mediates the high affinity import of trace cystine.
- The enzyme from Escherichia coli K-12 can import both isomers of cystine and a variety of related molecules including djenkolate, lanthionine, diaminopimelate and homocystine.
